# Ribosomal RNA small subunit methyltransferase A (rsmA, PA0905); also called 16S rRNA dimethyladenosine transferase, 16S rRNA dimethylase, High level kasugamycin resistance protein ksgA, Kasugamycin dimethyltransferase, S-adenosylmethionine-6-N', N'-adenosyl(rRNA) dimethyltransferase

Organism: Pseudomonas aeruginosa PAO1
Location: Cytoplasm (Potential)
General function: Translation, ribosomal structure and biogenesis
Specific function: Specifically dimethylates two adjacent adenosines (A1518 and A1519) in the loop of a conserved hairpin near the 3'-end of 16S rRNA in the 30S particle. May play a critical role in biogenesis of 30S subunits. Has also a DNA glycosylase/AP lyase activity that removes C mispaired with oxidized T from DNA, and may play a role in protection of DNA against oxidative stress

## Metabolites
S-Adenosylhomocysteine; S-Adenosylmethionine

## Gene Ontology
Function: catalytic activity; methyltransferase activity; N-methyltransferase activity; RNA methyltransferase activity; rRNA (adenine) methyltransferase activity; rRNA (adenine-N6,N6-)-dimethyltransferase activity; rRNA methyltransferase activity; transferase activity; transferase activity, transferring one-carbon groups
Process: cellular macromolecule metabolic process; macromolecule metabolic process; metabolic process; ncRNA metabolic process; RNA metabolic process; rRNA metabolic process; rRNA modification; rRNA processing